# Scott syndrome
KEGG disease H01162
Also called: Bleeding disorder platelet-type 7 (BDPLT7)
Category: Hematologic disease

Scott syndrome is a rare autosomal recessive congenital bleeding disorder caused by a defect in blood coagulation. When platelets are activated, a calcium-induced rearrangement of the platelet membrane phospholipids takes place, exposing negatively charged phosphatidylserine (PS) at the outer surface of the platelets, where it can anchor coagulation factors. This phenomenon is mediated by lipid scramblase. In patients with Scott syndrome this mechanism is defective, resulting in impaired blood clotting. A mutation in the gene encoding scramblase TMEM16F has been found.

Genes
* ANO6 (anoctamin 6)

Pathways
* Efferocytosis (hsa04148)

Networks
* Efferocytosis (nt06535)

Parent group
* Bleeding disorder platelet-type

Classification
* Human diseases in ICD-11 classification > 03 Diseases of the blood or blood-forming organs > Coagulation defects, purpura or other haemorrhagic or related conditions > 3B62  Qualitative platelet defects
* Pathway-based classification of diseases > Cellular process > nt06535  Efferocytosis

Cross-references
* ICD-11: 3B62.Y
* MeSH: C563120
* OMIM: 262890

References
* Salles II et al. Inherited traits affecting platelet function. Blood Rev 22:155-72 (2008) doi:10.1016/j.blre.2007.11.002
* Duran C and Hartzell HC. Physiological roles and diseases of Tmem16/Anoctamin proteins: are they all chloride channels? Acta Pharmacol Sin 32:685-92 (2011) doi:10.1038/aps.2011.48
* Suzuki J et al. Calcium-dependent phospholipid scrambling by TMEM16F. Nature 468:834-8 (2010) doi:10.1038/nature09583
